Pathway figure: CD40 responsiveness in Leishmania-infected macrophages: crosslinking of anti-CD40 antibody activates p38 MAPK-induced leishmanicidal function via iNOS2 induction
Paper: Leishmania Interferes with Host Cell Signaling to Devise a Survival Strategy. Suvercha Bhardwaj, et al. J Biomed Biotechnol. 2010;2010:109189. PMC2852600, F2
Possible Homo sapiens genes, matched automatically to the figure's text: CD40, STAT1, JAK2
Possible Mus musculus genes, matched automatically to the figure's text: Cd40, Stat1, Jak2

Caption: Modulation of CD40 responsiveness in Leishmania-infected macrophages: crosslinking of anti-CD40 antibody activates p38 MAPK-induced leishmanicidal function via iNOS2 induction. Leishmania infection downregulates CD40-induced p38 MAPK phosphorylation and uses the capability of this receptor to signal along an ERK1/2-dependent pathway to produce the proparasitic Th2 cytokine IL-10 from macrophages. iNOS2: inducible nitric oxide synthase 2; NO: nitric oxide; PTP: Protein tyrosine phosphatases.
